Possible Homo sapiens genes, matched automatically to the figure's text: NFKB1, CXCL8, IL6, IL1B

Caption: NF-κB pathway activation in a RA synovial fibroblast cell. Proinflammatory cytokines, including IL-1β, activate the cell signaling pathway associated with NF-κB, including activation of IκK, phosphorylation and inactivation of Iκβ, and translocation of NF-κB to the nucleus. NF-κB decoy ODNs can prevent translocation of the transcription factor, as well as subsequent transcription of NF-κB-dependent genes. IκB inhibitor of NF-κB, IL interleukin, NF-κB nuclear factor kappa-light chain enhancer of activated B cells
Paper: Investigation of the cytokine response to NF-κB decoy oligonucleotide coated polysaccharide based nanoparticles in rheumatoid arthritis in vitro models. Patricia R. Wardwell, et al. Arthritis Res Ther. 2015;17:310. PMC4632484, F1
Pathway figure: NFKB pathway activation in a RA synovial fibroblast cell
